Organism: Mycobacterium bovis (strain BCG / Pasteur 1173P2)

Member: D-alanine--D-alanine ligase, gene ddl (BCG_3002c), UniProt A1KMX5, EC 6.3.2.4
  2 D-alanine + ATP = D-alanyl-D-alanine + ADP + phosphate + H(+) [RHEA:11224]
  Cofactors: Mg(2+), Mn(2+)
  Location: Cytoplasm
  Function: Cell wall formation.
  Evidence for the pathway: by sequence model
Member: Phospho-N-acetylmuramoyl-pentapeptide-transferase, gene mraY (BCG_2173c), UniProt A1KKJ9, EC 2.7.8.13
  UDP-N-acetyl-alpha-D-muramoyl-L-alanyl-gamma-D-glutamyl-meso-2,6-diaminopimeloyl-D-alanyl-D-alanine + di-trans,octa-cis-undecaprenyl phosphate = di-trans,octa-cis-undecaprenyl diphospho-N-acetyl-alpha-D-muramoyl-L-alanyl-D-glutamyl-meso-2,6-diaminopimeloyl-D-alanyl-D-alanine + UMP [RHEA:28386]
  Cofactors: Mg(2+)
  Location: Cell membrane; Multi-pass membrane protein
  Function: Catalyzes the initial step of the lipid cycle reactions in the biosynthesis of the cell wall peptidoglycan: transfers peptidoglycan precursor phospho-MurNAc-pentapeptide from UDP-MurNAc-pentapeptide onto the lipid carrier undecaprenyl phosphate, yielding undecaprenyl-pyrophosphoryl-MurNAc-pentapeptide, known as lipid I.
  Evidence for the pathway: by sequence model
Member: UDP-N-acetylenolpyruvoylglucosamine reductase, gene murB (BCG_0523), UniProt A1KFV6, EC 1.3.1.98
  UDP-N-acetyl-alpha-D-muramate + NADP(+) = UDP-N-acetyl-3-O-(1-carboxyvinyl)-alpha-D-glucosamine + NADPH + H(+) [RHEA:12248]
  Cofactors: FAD
  Location: Cytoplasm
  Function: Cell wall formation.
  Evidence for the pathway: by sequence model
Member: UDP-N-acetylmuramate--L-alanine ligase, gene murC (BCG_2169c), UniProt A1KKJ5, EC 6.3.2.8
  UDP-N-acetyl-alpha-D-muramate + L-alanine + ATP = UDP-N-acetyl-alpha-D-muramoyl-L-alanine + ADP + phosphate + H(+) [RHEA:23372]
  Location: Cytoplasm
  Function: Cell wall formation.
  Evidence for the pathway: by sequence model
Member: UDP-N-acetylmuramoylalanine--D-glutamate ligase, gene murD (BCG_2172c), UniProt A1KKJ8, EC 6.3.2.9
  UDP-N-acetyl-alpha-D-muramoyl-L-alanine + D-glutamate + ATP = UDP-N-acetyl-alpha-D-muramoyl-L-alanyl-D-glutamate + ADP + phosphate + H(+) [RHEA:16429]
  Location: Cytoplasm
  Evidence for the pathway: by sequence model
Member: UDP-N-acetylglucosamine--N-acetylmuramyl-(pentapeptide) pyrophosphoryl-undecaprenol N-acetylglucosamine transferase, gene murG (BCG_2170c), UniProt A1KKJ6, EC 2.4.1.227
  di-trans,octa-cis-undecaprenyl diphospho-N-acetyl-alpha-D-muramoyl-L-alanyl-D-glutamyl-meso-2,6-diaminopimeloyl-D-alanyl-D-alanine + UDP-N-acetyl-alpha-D-glucosamine = di-trans,octa-cis-undecaprenyl diphospho-[N-acetyl-alpha-D-glucosaminyl-(1->4)]-N-acetyl-alpha-D-muramoyl-L-alanyl-D-glutamyl-meso-2,6-diaminopimeloyl-D-alanyl-D-alanine + UDP + H(+) [RHEA:31227]
  Location: Cell membrane; Peripheral membrane protein; Cytoplasmic side
  Evidence for the pathway: by sequence model
Member: Glutamate racemase, gene murI (BCG_1400), UniProt A1KIC8, EC 5.1.1.3
  L-glutamate = D-glutamate [RHEA:12813]
  Function: Provides the (R)-glutamate required for cell wall biosynthesis.
  Evidence for the pathway: by sequence model

Pathway: peptidoglycan biosynthesis (cell wall biogenesis) in Mycobacterium bovis (strain BCG / Pasteur 1173P2).
